Novel Highlight in Malarial Drug Discovery: Aspartate Transcarbamoylase
Novel Highlight in Malarial Drug Discovery: Aspartate Transcarbamoylase. Chao Wang, et al. Front Cell Infect Microbiol. 2022;12:841833. PMC8931299, F2

The reaction catalyzed by ATCase and feedback regulation mechanism in de novo pyrimidine biosynthesis pathway, and inhibitors against ATCase. (A) Aspartate Transcarbamoylase (ATCase) combines L-aspartate and carbamoyl phosphate into carbamoyl aspartate through an enzyme stabilized transition state and inhibition feedback by CTP. The ATC inhibitor PALA closely resembles this transition state intermediate. CTP (a product of the pyrimidine biosynthesis pathway) provides feedback inhibition of ATC activity. (B) Structures of PALA analogues as E. coli ATCase inhibitors. (C) Structures of T-state inhibitors against E. coli ATCase that prevent the allosteric transition. (D) Structures of allosteric inhibitors of huATCase ( ).
